MNXR147984: 11-cis-retinol:NAD oxidoreductase

Reaction: NADH + 11-cis-retinal + H(+) = 11-cis-retinol + NAD(+)
Mass and charge balanced.
Compounds:
- NADH (MNXM10; chebi:57945), C21H27N7O14P2, charge -2, SMILES NC(=O)C1=CN([C@@H]2O[C@H](COP(=O)([O-])OP(=O)([O-])OC[C@H]3O[C@@H](N4C=NC5=C4N=CN=C5N)[C@H](O)[C@@H]3O)[C@@H](O)[C@H]2O)C=CC1
- 11-cis-retinal (MNXM1364166; chebi:16066), C20H28O, charge 0, SMILES CC1=C(/C=C/C(C)=C/C=C\C(C)=C\C=O)C(C)(C)CCC1
- H(+) (MNXM1; mnx:PROTON), H, charge 1, SMILES [H+]
- 11-cis-retinol (MNXM1363772; chebi:16302), C20H30O, charge 0, SMILES CC1=C(/C=C/C(C)=C/C=C\C(C)=C\CO)C(C)(C)CCC1
- NAD(+) (MNXM8; chebi:57540), C21H26N7O14P2, charge -1, SMILES NC(=O)C1=CC=C[N+]([C@@H]2O[C@H](COP(=O)([O-])OP(=O)([O-])OC[C@H]3O[C@@H](N4C=NC5=C4N=CN=C5N)[C@H](O)[C@@H]3O)[C@@H](O)[C@H]2O)=C1
EC numbers: 1.1.1.-; 1.1.1.1 (alcohol dehydrogenase); 1.1.1.315 (11-cis-retinol dehydrogenase)

The same reaction in each source database:
- BiGG CRETINOLOR1 (11-cis-retinol:NAD oxidoreductase): H+ + Nicotinamide adenine dinucleotide - reduced + 11-cis-Retinal = Nicotinamide adenine dinucleotide + 11-cis-Retinol
- BiGG RDH3 (Retinol dehydrogenase (11-cis,NADH)): H+ + Nicotinamide adenine dinucleotide - reduced + 11-cis-Retinal = Nicotinamide adenine dinucleotide + 11-cis-Retinol
- KEGG R03048 (11-cis-retinol:NAD+ oxidoreductase): 11-cis-Retinol + NAD+ <=> 11-cis-Retinal + NADH + H+
- Rhea 42060: 11-cis-retinol + NAD(+) = 11-cis-retinal + NADH + H(+)
- SABIO-RK 2894: NAD+ + 11-cis-Retinol = NADH + H+ + 11-cis-Retinal
- ModelSEED rxn02183 (11-cis-retinol:NAD+ oxidoreductase; 11-cis-Retinol:NAD+ oxidoreductase; R03048): NADH + H+ + 11-cis-Retinal = NAD + 11-cis-Retinol
- VMH RDH3: Nicotinamide adenine dinucleotide + 11-cis-retinol => h + Nicotinamide adenine dinucleotide - reduced + 11-cis-retinal
